Pathway figure: E2 might modulate PTEN and MDH2 in endometrial carcinoma via GPR30-dependent mechanisms
Paper: MDH2 Stimulated by Estrogen-GPR30 Pathway Down-Regulated PTEN Expression Promoting the Proliferation and Invasion of Cells in Endometrial Cancer. Yan Zhuang, et al. Transl Oncol. 2017 Apr;10(2):203-210. PMC5300292, F6

Caption: E2 might modulate PTEN and MDH2 in endometrial carcinoma via GPR30-dependent mechanisms. Our previous data in 2009 has demonstrated that E2 stimulated the proliferation of endometrial carcinoma cells via MEK/ERK/MAPK pathway. In the present study, we revealed that E2 might promote the proliferation, migration and invasion but inhibited apoptosis in endometrial carcinoma through upregulating the expression of MDH2 and downregulating the expression of PTEN via GPR30-dependent pathway. There might be a complicated regulation network between MDH2 and PTEN.
